Pyridoxal 5'-phosphate salvage in Chelativorans sp. (strain BNC1)

Class: Cofactor metabolism

Sub-pathway: pyridoxal 5'-phosphate from pyridoxamine 5'-phosphate
Step 1 of 1: Pyridoxine/pyridoxamine 5'-phosphate oxidase, gene pdxH (Meso_0724), UniProt Q11KF1, EC 1.4.3.5
  pyridoxamine 5'-phosphate + O2 + H2O = pyridoxal 5'-phosphate + H2O2 + NH4(+) [RHEA:15817]
  pyridoxine 5'-phosphate + O2 = pyridoxal 5'-phosphate + H2O2 [RHEA:15149]
  Cofactors: FMN
  Evidence for the pathway: by sequence model

Sub-pathway: pyridoxal 5'-phosphate from pyridoxine 5'-phosphate
Step 1 of 1: Pyridoxine/pyridoxamine 5'-phosphate oxidase, gene pdxH (Meso_0724), UniProt Q11KF1, EC 1.4.3.5
  pyridoxamine 5'-phosphate + O2 + H2O = pyridoxal 5'-phosphate + H2O2 + NH4(+) [RHEA:15817]
  pyridoxine 5'-phosphate + O2 = pyridoxal 5'-phosphate + H2O2 [RHEA:15149]
  Cofactors: FMN
  Evidence for the pathway: by sequence model
